EC 4.2.3.171: (+)-corvol ether A synthase

Reaction catalysed:
- (2E,6E)-farnesyl diphosphate + H2O = (+)-corvol ether A + diphosphate
Comments:
- The enzyme, which forms the sesquiterpene (+)-corvol ether A, has been reported from the bacterium Kitasatospora setae.
Class: Lyases (EC 4.-.-.-) > Carbon-oxygen lyases (EC 4.2.-.-) > Acting on phosphates (EC 4.2.3.-)
Rhea reactions: (2E,6E)-farnesyl diphosphate + H2O = (+)-corvol ether A + diphosphate (RHEA:53648)
Cofactors recorded on its proteins: Mg(2+) (6)
Pathways recorded on its proteins:
- Secondary metabolite biosynthesis; terpenoid biosynthesis (1)

Swiss-Prot proteins (6 in 5 organisms):
- Kitasatospora setae (strain ATCC 33774 / DSM 43861 / JCM 3304 / KCC A-0304 / NBRC 14216 / KM-6054) (Streptomyces setae): KSE_12950 (E4N7E5)
- Metarhizium acridum (strain CQMa 102): MAC_05714 (E9E766)
- Metarhizium brunneum (strain ARSEF 3297): MBR_10393 (A0A0B4FWC3), MBR_09977 (A0A0B4G3Q7)
- Metarhizium guizhouense (strain ARSEF 977): MGU_11447 (A0A0B4GN88)
- Metarhizium majus (strain ARSEF 297): MAJ_08936 (A0A0B4IF96)
